Pathway figure: COMMD7 Regulates NFKB Signaling Pathway in Hepatocellular Carcinoma Stem-like Cells
Paper: COMMD7 Regulates NF-κB Signaling Pathway in Hepatocellular Carcinoma Stem-like Cells. Lu Zheng, et al. Mol Ther Oncolytics. 2019 Mar 29;12:112-123. PMC6350112, GA1
Automatic matches of the figure's words to Homo sapiens gene names (unchecked): PIAS4, COMMD7, COMMD1, NANOG, HNF4A
